Organism: Bacillus cereus (strain ATCC 10987 / NRS 248)

Sub-pathway: acetyl-CoA from myo-inositol
Step 7 of 7: Malonate-semialdehyde dehydrogenase, gene iolA (BCE_2382), UniProt Q738L2, EC 1.2.1.27
  3-oxopropanoate + NAD(+) + CoA + H2O => hydrogencarbonate + acetyl-CoA + NADH + H(+) [RHEA:76615]
  2-methyl-3-oxopropanoate + NAD(+) + CoA + H2O => propanoyl-CoA + hydrogencarbonate + NADH + H(+) [RHEA:20804]
  Function: Catalyzes the oxidation of malonate semialdehyde (MSA) and methylmalonate semialdehyde (MMSA) into acetyl-CoA and propanoyl-CoA, respectively. Is involved in a myo-inositol catabolic pathway. Bicarbonate, and not CO2, is the end-product of the enzymatic reaction.
  Evidence for the pathway: by sequence model

Pathway: myo-inositol degradation into acetyl-CoA (polyol metabolism) in Bacillus cereus (strain ATCC 10987 / NRS 248).
